MNXR151710: L-Lactate dehydrogenase, cytosolic/mitochondrial

Reaction: 2 Ferrocytochrome C (MNXM1108006) [side 1] + 2 H(+) (MNXM1) [side 1] + pyruvate (MNXM23) [side 2] = (S)-lactate (MNXM1371363) [side 2] + 2 Ferricytochrome c (MNXM731954) [side 1]
Mass and charge balanced. Transport between compartments.

The same reaction in each source database:
- BiGG L_LACDcm (L-Lactate dehydrogenase, cytosolic/mitochondrial): 2 H+ [cytosol] + Pyruvate [cytosol] + 2 Ferrocytochrome C [mitochondrion] = L-Lactate [cytosol] + 2 Ferricytochrome c [mitochondrion]
